Calcitriol (part 6 of 9)
Homo sapiens, Comparative Toxicogenomics Database, MeSH D002117

- Calcitriol promotes the reaction [MAPK3 protein results in increased phosphorylation of VDR protein] (PMID 20371703)
- Calcitriol results in increased phosphorylation of and results in increased activity of MAPK3 protein (PMID 12761878)
- RTKI cpd inhibits the reaction [Calcitriol results in increased phosphorylation of and results in increased activity of MAPK3 protein] (PMID 12761878)
- U 0126 inhibits the reaction [Calcitriol promotes the reaction [MAPK3 protein results in increased phosphorylation of RXRA protein]] (PMID 20371703)
- U 0126 inhibits the reaction [Calcitriol promotes the reaction [MAPK3 protein results in increased phosphorylation of VDR protein]] (PMID 20371703)
- Calcitriol results in decreased phosphorylation of and results in decreased activity of MAPK8 protein (PMID 12761878)
- [Testosterone co-treated with Calcitriol] results in increased expression of MARCHF11 mRNA (PMID 21592394)
- [Testosterone co-treated with Calcitriol] results in decreased expression of MAST4 mRNA (PMID 21592394)
- [Testosterone co-treated with Calcitriol] results in increased expression of MATN3 mRNA (PMID 21592394)
- [Testosterone co-treated with Calcitriol] results in decreased expression of MCM10 mRNA (PMID 21592394)
- [Testosterone co-treated with Calcitriol] results in decreased expression of MCM2 mRNA (PMID 21592394)
- [Testosterone co-treated with Calcitriol] results in decreased expression of MCM3 mRNA (PMID 21592394)
- [Testosterone co-treated with Calcitriol] results in decreased expression of MCM4 mRNA (PMID 21592394)
- [Testosterone co-treated with Calcitriol] results in decreased expression of MCM5 mRNA (PMID 21592394)
- [Testosterone co-treated with Calcitriol] results in decreased expression of MCM6 mRNA (PMID 21592394)
- [Testosterone co-treated with Calcitriol] results in decreased expression of MCM7 mRNA (PMID 21592394)
- [Testosterone co-treated with Calcitriol] results in decreased expression of MCM8 mRNA (PMID 21592394)
- [Testosterone co-treated with Calcitriol] results in decreased expression of MCMBP mRNA (PMID 21592394)
- [Testosterone co-treated with Calcitriol] results in decreased expression of MDC1 mRNA (PMID 21592394)
- [Testosterone co-treated with Calcitriol] results in increased expression of MEGF6 mRNA (PMID 21592394)
- [Testosterone co-treated with Calcitriol] results in decreased expression of MELK mRNA (PMID 21592394)
- [Testosterone co-treated with Calcitriol] results in increased expression of MERTK mRNA (PMID 21592394)
- [Testosterone co-treated with Calcitriol] results in decreased expression of METTL8 mRNA (PMID 21592394)
- [Testosterone co-treated with Calcitriol] results in decreased expression of MEX3A mRNA (PMID 21592394)
- [Testosterone co-treated with Calcitriol] results in increased expression of MFSD6 mRNA (PMID 21592394)
- [Testosterone co-treated with Calcitriol] results in increased expression of MGLL mRNA (PMID 21592394)
- [Testosterone co-treated with Calcitriol] results in decreased expression of MGME1 mRNA (PMID 21592394)
- [Testosterone co-treated with Calcitriol] results in increased expression of MICAL1 mRNA (PMID 21592394)
- [Testosterone co-treated with Calcitriol] results in increased expression of MICOS10 mRNA (PMID 21592394)
- [Testosterone co-treated with Calcitriol] results in increased expression of MINPP1 mRNA (PMID 21592394)
- [Testosterone co-treated with Calcitriol] results in increased expression of MIR1181 mRNA (PMID 21592394)
- [Testosterone co-treated with Calcitriol] results in increased expression of MIR134 mRNA (PMID 21592394)
- [Testosterone co-treated with Calcitriol] results in decreased expression of MIR17 mRNA (PMID 21592394)
- [Testosterone co-treated with Calcitriol] results in increased expression of MIR1915 mRNA (PMID 21592394)
- [Testosterone co-treated with Calcitriol] results in decreased expression of MIR20A mRNA (PMID 21592394)
- [Testosterone co-treated with Calcitriol] results in decreased expression of MIR20B mRNA (PMID 21592394)
- [Testosterone co-treated with Calcitriol] results in increased expression of MIR22 mRNA (PMID 21592394)
- [Testosterone co-treated with Calcitriol] results in increased expression of MIR22HG mRNA (PMID 21592394)
- [Testosterone co-treated with Calcitriol] results in increased expression of MIR29A mRNA (PMID 21592394)
- [Testosterone co-treated with Calcitriol] results in increased expression of MIR29B mRNA (PMID 21592394)
- [Testosterone co-treated with Calcitriol] results in decreased expression of MIR600HG mRNA (PMID 21592394)
- [Testosterone co-treated with Calcitriol] results in increased expression of MIR629 mRNA (PMID 21592394)
- [Testosterone co-treated with Calcitriol] results in decreased expression of MIS18A mRNA (PMID 21592394)
- [Testosterone co-treated with Calcitriol] results in decreased expression of MIS18BP1 mRNA (PMID 21592394)
- [Testosterone co-treated with Calcitriol] results in decreased expression of MKI67 mRNA (PMID 21592394)
- [Testosterone co-treated with Calcitriol] results in increased expression of MKLN1 mRNA (PMID 21592394)
- [Testosterone co-treated with Calcitriol] results in decreased expression of MKS1 mRNA (PMID 21592394)
- [Testosterone co-treated with Calcitriol] results in increased expression of MMP12 mRNA (PMID 21592394)
- [Testosterone co-treated with Calcitriol] results in decreased expression of MMP16 mRNA (PMID 21592394)
- [Testosterone co-treated with Calcitriol] results in decreased expression of MMS22L mRNA (PMID 21592394)
- Dactinomycin inhibits the reaction [Calcitriol results in increased expression of MN1 mRNA] (PMID 15890672)
- [Testosterone co-treated with Calcitriol] results in decreased expression of MND1 mRNA (PMID 21592394)
- [Testosterone co-treated with Calcitriol] results in decreased expression of MNS1 mRNA (PMID 21592394)
- [Testosterone co-treated with Calcitriol] results in increased expression of MOGAT2 mRNA (PMID 21592394)
- [Testosterone co-treated with Calcitriol] results in increased expression of MOSMO mRNA (PMID 21592394)
- [Testosterone co-treated with Calcitriol] results in decreased expression of MPRIP mRNA (PMID 21592394)
- [Testosterone co-treated with Calcitriol] results in increased expression of MRNIP mRNA (PMID 21592394)
- [Testosterone co-treated with Calcitriol] results in decreased expression of MSH5 mRNA (PMID 21592394)
- [Testosterone co-treated with Calcitriol] results in increased expression of MSMO1 mRNA (PMID 21592394)
- [Testosterone co-treated with Calcitriol] results in increased expression of MSRB3 mRNA (PMID 21592394)
- [Testosterone co-treated with Calcitriol] results in decreased expression of MT1X mRNA (PMID 21592394)
- [Testosterone co-treated with Calcitriol] results in decreased expression of MTBP mRNA (PMID 21592394)
- [Testosterone co-treated with Calcitriol] results in decreased expression of MTFR2 mRNA (PMID 21592394)
- [Testosterone co-treated with Calcitriol] results in increased expression of MTHFR mRNA (PMID 21592394)
- [Testosterone co-treated with Calcitriol] results in decreased expression of MTURN mRNA (PMID 21592394)
- [Testosterone co-treated with Calcitriol] results in increased expression of MVP mRNA (PMID 21592394)
- [Testosterone co-treated with Calcitriol] results in decreased expression of MXD3 mRNA (PMID 21592394)
- [Testosterone co-treated with Calcitriol] results in decreased expression of MYB mRNA (PMID 21592394)
- [Testosterone co-treated with Calcitriol] results in decreased expression of MYBL2 mRNA (PMID 21592394)
- [Testosterone co-treated with Calcitriol] results in increased expression of MYBPC1 mRNA (PMID 21592394)
- [salinomycin co-treated with Calcitriol] results in decreased expression of MYC mRNA (PMID 35914560)
- [Testosterone co-treated with Calcitriol] results in decreased expression of MYC mRNA (PMID 21592394)
- [Testosterone co-treated with Calcitriol] results in increased expression of MYCL mRNA (PMID 21592394)
- [Testosterone co-treated with Calcitriol] results in increased expression of MYL7 mRNA (PMID 21592394)
- [Testosterone co-treated with Calcitriol] results in increased expression of MYL9 mRNA (PMID 21592394)
- [Testosterone co-treated with Calcitriol] results in increased expression of MYLK mRNA (PMID 21592394)
- [Testosterone co-treated with Calcitriol] results in decreased expression of MYNN mRNA (PMID 21592394)
- [Testosterone co-treated with Calcitriol] results in decreased expression of MYO19 mRNA (PMID 21592394)
- [Testosterone co-treated with Calcitriol] results in increased expression of MYO1D mRNA (PMID 21592394)
- [Testosterone co-treated with Calcitriol] results in increased expression of MYO5B mRNA (PMID 21592394)
- Calcitriol results in increased activity of and results in increased expression of MZF1 protein (PMID 18495781)
- MZF1 protein results in increased susceptibility to Calcitriol (PMID 18495781)
- [Testosterone co-treated with Calcitriol] results in decreased expression of MZT1 mRNA (PMID 21592394)
- [Testosterone co-treated with Calcitriol] results in increased expression of NAMPT mRNA (PMID 21592394)
- [Testosterone co-treated with Calcitriol] results in decreased expression of NAP1L5 mRNA (PMID 21592394)
- [Testosterone co-treated with Calcitriol] results in decreased expression of NASP mRNA (PMID 21592394)
- [Testosterone co-treated with Calcitriol] results in increased expression of NAT1 mRNA (PMID 21592394)
- [Testosterone co-treated with Calcitriol] results in increased expression of NAT2 mRNA (PMID 21592394)
- [Testosterone co-treated with Calcitriol] results in decreased expression of NAV3 mRNA (PMID 21592394)
- [Testosterone co-treated with Calcitriol] results in increased expression of NBL1 mRNA (PMID 21592394)
- [Testosterone co-treated with Calcitriol] results in decreased expression of NCAPD2 mRNA (PMID 21592394)
- [Testosterone co-treated with Calcitriol] results in decreased expression of NCAPG mRNA (PMID 21592394)
- [Testosterone co-treated with Calcitriol] results in decreased expression of NCAPG2 mRNA (PMID 21592394)
- [Testosterone co-treated with Calcitriol] results in decreased expression of NCAPH mRNA (PMID 21592394)
- Calcitriol promotes the reaction [NCOA1 protein binds to VDRALPHA protein] (PMID 25279795)
- Calcitriol promotes the reaction [NCOA1 protein binds to VDRA protein] (PMID 25279795)
- Calcitriol promotes the reaction [NCOA1 protein binds to VDRB protein] (PMID 25279795)
- Calcitriol promotes the reaction [NCOA1 protein binds to VDR protein] (PMID 25279795)
- Calcitriol promotes the reaction [VDR protein binds to NCOA1 protein] (PMID 15489543, 15578590, 20371703)
- NCOA1 protein promotes the reaction [Calcitriol promotes the reaction [RXRA protein binds to and results in increased activity of VDRALPHA protein]] (PMID 25279795)
- NCOA1 protein promotes the reaction [Calcitriol promotes the reaction [RXRA protein binds to and results in increased activity of VDRA protein]] (PMID 25279795)
- NCOA1 protein promotes the reaction [Calcitriol promotes the reaction [RXRA protein binds to and results in increased activity of VDRB protein]] (PMID 25279795)
- NCOA1 protein promotes the reaction [Calcitriol promotes the reaction [RXRA protein binds to and results in increased activity of VDR protein]] (PMID 25279795)
- NCOA1 protein promotes the reaction [Calcitriol promotes the reaction [RXRA protein mutant form binds to VDRALPHA protein]] (PMID 25279795)
- NCOA1 protein promotes the reaction [Calcitriol promotes the reaction [RXRA protein mutant form binds to VDRA protein]] (PMID 25279795)
- NCOA1 protein promotes the reaction [Calcitriol promotes the reaction [RXRA protein mutant form binds to VDRB protein]] (PMID 25279795)
- NCOA1 protein results in increased susceptibility to Calcitriol (PMID 25279795)
- RXRA protein inhibits the reaction [Calcitriol promotes the reaction [NCOA1 protein binds to VDRALPHA protein]] (PMID 25279795)
- RXRA protein inhibits the reaction [Calcitriol promotes the reaction [NCOA1 protein binds to VDRA protein]] (PMID 25279795)
- RXRA protein promotes the reaction [Calcitriol promotes the reaction [NCOA1 protein binds to VDRB protein]] (PMID 25279795)
- RXRA protein promotes the reaction [Calcitriol promotes the reaction [NCOA1 protein binds to VDR protein]] (PMID 25279795)
- Calcitriol promotes the reaction [NCOA2 protein binds to VDRALPHA protein] (PMID 25279795)
- Calcitriol promotes the reaction [NCOA2 protein binds to VDRA protein] (PMID 25279795)
- Calcitriol promotes the reaction [NCOA2 protein binds to VDRB protein] (PMID 25279795)
- Calcitriol promotes the reaction [NCOA2 protein binds to VDR protein] (PMID 25279795)
- Calcitriol promotes the reaction [VDR protein binds to NCOA2 protein] (PMID 15578590)
- NCOA2 protein promotes the reaction [Calcitriol promotes the reaction [RXRA protein results in increased activity of VDRALPHA protein]] (PMID 25279795)
- NCOA2 protein promotes the reaction [Calcitriol promotes the reaction [RXRA protein results in increased activity of VDRA protein]] (PMID 25279795)
- NCOA2 protein promotes the reaction [Calcitriol promotes the reaction [RXRA protein results in increased activity of VDRB protein]] (PMID 25279795)
- NCOA2 protein promotes the reaction [Calcitriol promotes the reaction [RXRA protein results in increased activity of VDR protein]] (PMID 25279795)
- NCOA2 protein results in increased susceptibility to Calcitriol (PMID 25279795)
- RXRA protein inhibits the reaction [Calcitriol promotes the reaction [NCOA2 protein binds to VDRALPHA protein]] (PMID 25279795)
- RXRA protein inhibits the reaction [Calcitriol promotes the reaction [NCOA2 protein binds to VDRA protein]] (PMID 25279795)
- RXRA protein promotes the reaction [Calcitriol promotes the reaction [NCOA2 protein binds to VDRB protein]] (PMID 25279795)
- RXRA protein promotes the reaction [Calcitriol promotes the reaction [NCOA2 protein binds to VDR protein]] (PMID 25279795)
- Calcitriol promotes the reaction [VDR protein binds to NCOA3 protein] (PMID 15578590)
- NCOA3 protein promotes the reaction [Calcitriol promotes the reaction [RXRA protein results in increased activity of VDRALPHA protein]] (PMID 25279795)
- NCOA3 protein promotes the reaction [Calcitriol promotes the reaction [RXRA protein results in increased activity of VDRA protein]] (PMID 25279795)
- NCOA3 protein promotes the reaction [Calcitriol promotes the reaction [RXRA protein results in increased activity of VDRB protein]] (PMID 25279795)
- NCOA3 protein promotes the reaction [Calcitriol promotes the reaction [RXRA protein results in increased activity of VDR protein]] (PMID 25279795)
- NCOA3 protein results in increased susceptibility to Calcitriol (PMID 25279795)
- Calcitriol inhibits the reaction [VDR protein binds to NCOR1 protein] (PMID 22466564)
- Calcitriol inhibits the reaction [VDR protein binds to NCOR2 protein] (PMID 21917910, 22466564)
- [Testosterone co-treated with Calcitriol] results in decreased expression of NDC80 mRNA (PMID 21592394)
- [Testosterone co-treated with Calcitriol] results in decreased expression of NDE1 mRNA (PMID 21592394)
- [Testosterone co-treated with Calcitriol] results in decreased expression of NEIL3 mRNA (PMID 21592394)
- [Testosterone co-treated with Calcitriol] results in decreased expression of NEK2 mRNA (PMID 21592394)
- [Testosterone co-treated with Calcitriol] results in decreased expression of NEMP1 mRNA (PMID 21592394)
- [Testosterone co-treated with Calcitriol] results in decreased expression of NETO1 mRNA (PMID 21592394)
- Calcitriol promotes the reaction [sodium arsenite results in increased expression of NFE2L2 protein] (PMID 37968493)
- [salinomycin co-treated with Calcitriol] results in decreased expression of NFKB1 mRNA (PMID 35914560)
- [Testosterone co-treated with Calcitriol] results in decreased expression of NIF3L1 mRNA (PMID 21592394)
- [Testosterone co-treated with Calcitriol] results in increased expression of NLRC5 mRNA (PMID 21592394)
- [Testosterone co-treated with Calcitriol] results in increased expression of NLRP5 mRNA (PMID 21592394)
- [Testosterone co-treated with Calcitriol] results in increased expression of NMNAT2 mRNA (PMID 21592394)
- [Testosterone co-treated with Calcitriol] results in decreased expression of NMU mRNA (PMID 21592394)
- [Testosterone co-treated with Calcitriol] results in increased expression of NOL4L mRNA (PMID 21592394)
- [Testosterone co-treated with Calcitriol] results in decreased expression of NOP58 mRNA (PMID 21592394)
- [Testosterone co-treated with Calcitriol] results in decreased expression of NOPCHAP1 mRNA (PMID 21592394)
- [Testosterone co-treated with Calcitriol] results in increased expression of NOX1 mRNA (PMID 21592394)
- [Testosterone co-treated with Calcitriol] results in decreased expression of NPM1 mRNA (PMID 21592394)
- [Testosterone co-treated with Calcitriol] results in increased expression of NPPC mRNA (PMID 21592394)
- Calcitriol promotes the reaction [sodium arsenite results in increased expression of NQO1 protein] (PMID 37968493)
- [Testosterone co-treated with Calcitriol] results in decreased expression of NR2C2AP mRNA (PMID 21592394)
- [Testosterone co-treated with Calcitriol] results in increased expression of NR4A1 mRNA (PMID 21592394)
- [Testosterone co-treated with Calcitriol] results in decreased expression of NRM mRNA (PMID 21592394)
- [Testosterone co-treated with Calcitriol] results in decreased expression of NSD2 mRNA (PMID 21592394)
- [Testosterone co-treated with Calcitriol] results in increased expression of NTNG2 mRNA (PMID 21592394)
- [Testosterone co-treated with Calcitriol] results in increased expression of NUCB2 mRNA (PMID 21592394)
- [Testosterone co-treated with Calcitriol] results in decreased expression of NUDT1 mRNA (PMID 21592394)
- [Testosterone co-treated with Calcitriol] results in increased expression of NUDT18 mRNA (PMID 21592394)
- [Testosterone co-treated with Calcitriol] results in decreased expression of NUF2 mRNA (PMID 21592394)
- [Testosterone co-treated with Calcitriol] results in decreased expression of NUP107 mRNA (PMID 21592394)
- [Testosterone co-treated with Calcitriol] results in decreased expression of NUP155 mRNA (PMID 21592394)
- [Testosterone co-treated with Calcitriol] results in decreased expression of NUP35 mRNA (PMID 21592394)
- [Testosterone co-treated with Calcitriol] results in decreased expression of NUP37 mRNA (PMID 21592394)
- [Testosterone co-treated with Calcitriol] results in decreased expression of NUP54 mRNA (PMID 21592394)
- [Testosterone co-treated with Calcitriol] results in decreased expression of NUP62CL mRNA (PMID 21592394)
- [Testosterone co-treated with Calcitriol] results in decreased expression of NUSAP1 mRNA (PMID 21592394)
- [Testosterone co-treated with Calcitriol] results in increased expression of NXF5 mRNA (PMID 21592394)
- [Testosterone co-treated with Calcitriol] results in increased expression of OAS1 mRNA (PMID 21592394)
- [Testosterone co-treated with Calcitriol] results in decreased expression of OAS3 mRNA (PMID 21592394)
- [Testosterone co-treated with Calcitriol] results in increased expression of OCEL1 mRNA (PMID 21592394)
- [Testosterone co-treated with Calcitriol] results in decreased expression of ODAM mRNA (PMID 21592394)
- [Testosterone co-treated with Calcitriol] results in decreased expression of OIP5 mRNA (PMID 21592394)
- [Testosterone co-treated with Calcitriol] results in increased expression of OLAH mRNA (PMID 21592394)
- [Testosterone co-treated with Calcitriol] results in increased expression of OPHN1 mRNA (PMID 21592394)
- [Testosterone co-treated with Calcitriol] results in increased expression of OPTN mRNA (PMID 21592394)
- [Testosterone co-treated with Calcitriol] results in decreased expression of ORC1 mRNA (PMID 21592394)
- [Testosterone co-treated with Calcitriol] results in decreased expression of ORC6 mRNA (PMID 21592394)
- [Testosterone co-treated with Calcitriol] results in increased expression of ORM1 mRNA (PMID 21592394)
- [Testosterone co-treated with Calcitriol] results in increased expression of ORM2 mRNA (PMID 21592394)
- [Testosterone co-treated with Calcitriol] results in increased expression of OSBPL1A mRNA (PMID 21592394)
- [Testosterone co-treated with Calcitriol] results in increased expression of OSBPL7 mRNA (PMID 21592394)
- [Testosterone co-treated with Calcitriol] results in increased expression of OSGIN1 mRNA (PMID 21592394)
- [Testosterone co-treated with Calcitriol] results in increased expression of OSR2 mRNA (PMID 21592394)
- [Testosterone co-treated with Calcitriol] results in increased expression of OTUD7B mRNA (PMID 21592394)
- [Testosterone co-treated with Calcitriol] results in increased expression of OTULINL mRNA (PMID 21592394)
- [Testosterone co-treated with Calcitriol] results in increased expression of PACS1 mRNA (PMID 21592394)
- [Testosterone co-treated with Calcitriol] results in increased expression of PACSIN1 mRNA (PMID 21592394)
- [Testosterone co-treated with Calcitriol] results in increased expression of PAEP mRNA (PMID 21592394)
- [Testosterone co-treated with Calcitriol] results in increased expression of PAK1IP1 mRNA (PMID 21592394)
- [Testosterone co-treated with Calcitriol] results in decreased expression of PARP2 mRNA (PMID 21592394)
- [Testosterone co-treated with Calcitriol] results in decreased expression of PARPBP mRNA (PMID 21592394)
- [Testosterone co-treated with Calcitriol] results in decreased expression of PAX1 mRNA (PMID 21592394)
- [Testosterone co-treated with Calcitriol] results in decreased expression of PBK mRNA (PMID 21592394)
- [Testosterone co-treated with Calcitriol] results in increased expression of PCDH1 mRNA (PMID 21592394)
- [Testosterone co-treated with Calcitriol] results in increased expression of PCDHGA5 mRNA (PMID 21592394)
- [Testosterone co-treated with Calcitriol] results in decreased expression of PCLAF mRNA (PMID 21592394)
- [Testosterone co-treated with Calcitriol] results in decreased expression of PCNA mRNA (PMID 21592394)
- [Testosterone co-treated with Calcitriol] results in decreased expression of PCSK6 mRNA (PMID 21592394)
- [Testosterone co-treated with Calcitriol] results in increased expression of PCTP mRNA (PMID 21592394)
- [Testosterone co-treated with Calcitriol] results in increased expression of PDE3A mRNA (PMID 21592394)
- [Testosterone co-treated with Calcitriol] results in decreased expression of PDK3 mRNA (PMID 21592394)
- [Testosterone co-treated with Calcitriol] results in increased expression of PDLIM2 mRNA (PMID 21592394)
- [Testosterone co-treated with Calcitriol] results in decreased expression of PDSS1 mRNA (PMID 21592394)
- [Testosterone co-treated with Calcitriol] results in increased expression of PDZK1IP1 mRNA (PMID 21592394)
- [Testosterone co-treated with Calcitriol] results in increased expression of PEBP4 mRNA (PMID 21592394)
- [Testosterone co-treated with Calcitriol] results in increased expression of PEX13 mRNA (PMID 21592394)
- [Testosterone co-treated with Calcitriol] results in decreased expression of PFAS mRNA (PMID 21592394)
- [Testosterone co-treated with Calcitriol] results in increased expression of PFKFB2 mRNA (PMID 21592394)
- [Testosterone co-treated with Calcitriol] results in increased expression of PGC mRNA (PMID 21592394)
- [Testosterone co-treated with Calcitriol] results in increased expression of PGM3 mRNA (PMID 21592394)
- [Testosterone co-treated with Calcitriol] results in increased expression of PGPEP1 mRNA (PMID 21592394)
- [Testosterone co-treated with Calcitriol] results in increased expression of PHF1 mRNA (PMID 21592394)
- [Testosterone co-treated with Calcitriol] results in decreased expression of PHF19 mRNA (PMID 21592394)
- [Testosterone co-treated with Calcitriol] results in increased expression of PHGR1 mRNA (PMID 21592394)
- [Testosterone co-treated with Calcitriol] results in decreased expression of PHTF2 mRNA (PMID 21592394)
- [Testosterone co-treated with Calcitriol] results in increased expression of PHYKPL mRNA (PMID 21592394)
- [Testosterone co-treated with Calcitriol] results in increased expression of PIAS1 mRNA (PMID 21592394)
- [Testosterone co-treated with Calcitriol] results in decreased expression of PIDD1 mRNA (PMID 21592394)
- [Testosterone co-treated with Calcitriol] results in decreased expression of PIF1 mRNA (PMID 21592394)
- [Testosterone co-treated with Calcitriol] results in decreased expression of PIGW mRNA (PMID 21592394)
- [Testosterone co-treated with Calcitriol] results in decreased expression of PIK3IP1 mRNA (PMID 21592394)
- [Testosterone co-treated with Calcitriol] results in decreased expression of PIMREG mRNA (PMID 21592394)
- [Testosterone co-treated with Calcitriol] results in decreased expression of PKMYT1 mRNA (PMID 21592394)
- [Testosterone co-treated with Calcitriol] results in decreased expression of PKNOX2 mRNA (PMID 21592394)
- [Testosterone co-treated with Calcitriol] results in increased expression of PKP2 mRNA (PMID 21592394)
- [Testosterone co-treated with Calcitriol] results in decreased expression of PKP4 mRNA (PMID 21592394)
- [Testosterone co-treated with Calcitriol] results in increased expression of PLAAT4 mRNA (PMID 21592394)
- [Testosterone co-treated with Calcitriol] results in increased expression of PLAC1 mRNA (PMID 21592394)
- [Testosterone co-treated with Calcitriol] results in decreased expression of PLAUR mRNA (PMID 21592394)
- [Testosterone co-treated with Calcitriol] results in increased expression of PLCD3 mRNA (PMID 21592394)
- [Testosterone co-treated with Calcitriol] results in decreased expression of PLCH1 mRNA (PMID 21592394)
- [Testosterone co-treated with Calcitriol] results in increased expression of PLD2 mRNA (PMID 21592394)
- [Testosterone co-treated with Calcitriol] results in increased expression of PLEKHA6 mRNA (PMID 21592394)
- [Testosterone co-treated with Calcitriol] results in increased expression of PLEKHB2 mRNA (PMID 21592394)
- [Testosterone co-treated with Calcitriol] results in increased expression of PLEKHG6 mRNA (PMID 21592394)
- [Testosterone co-treated with Calcitriol] results in decreased expression of PLK1 mRNA (PMID 21592394)
- [Testosterone co-treated with Calcitriol] results in decreased expression of PLK4 mRNA (PMID 21592394)
- [Testosterone co-treated with Calcitriol] results in increased expression of PLLP mRNA (PMID 21592394)
- [Testosterone co-treated with Calcitriol] results in increased expression of PLXNA3 mRNA (PMID 21592394)
- [Testosterone co-treated with Calcitriol] results in decreased expression of PMCH mRNA (PMID 21592394)
- [Testosterone co-treated with Calcitriol] results in increased expression of PNLIP mRNA (PMID 21592394)
- [Testosterone co-treated with Calcitriol] results in decreased expression of POC1A mRNA (PMID 21592394)
- [Testosterone co-treated with Calcitriol] results in decreased expression of PODXL mRNA (PMID 21592394)
- [Testosterone co-treated with Calcitriol] results in decreased expression of POLA2 mRNA (PMID 21592394)
- [Testosterone co-treated with Calcitriol] results in decreased expression of POLD1 mRNA (PMID 21592394)
- [Testosterone co-treated with Calcitriol] results in decreased expression of POLE2 mRNA (PMID 21592394)
- [Testosterone co-treated with Calcitriol] results in decreased expression of POLQ mRNA (PMID 21592394)
- [Testosterone co-treated with Calcitriol] results in decreased expression of POLR3G mRNA (PMID 21592394)
- [Testosterone co-treated with Calcitriol] results in increased expression of POTEB mRNA (PMID 21592394)
- [Testosterone co-treated with Calcitriol] results in increased expression of POTEC mRNA (PMID 21592394)
- [Testosterone co-treated with Calcitriol] results in increased expression of POTEE mRNA (PMID 21592394)
- [Testosterone co-treated with Calcitriol] results in increased expression of POTEG mRNA (PMID 21592394)
